Carbohydrate Metabolism in an organism that the file does not name
Subsystem of OptFlux repository model iCY1106, a genome-scale metabolic model of an organism that the file does not name. It holds 1 reaction and 1 gene.

- H2O + oxaloacetate -> H+ + acetate + oxalate in the cytoplasm. oxaloacetase (EC 3.7.1.1), encoded by MA-120-439.